Pathway: pentose phosphate pathway
Organism: Salmonella typhi

Class: Carbohydrate degradation

Sub-pathway: D-ribose 5-phosphate from D-ribulose 5-phosphate (non-oxidative stage)
Step 1 of 1: Ribose-5-phosphate isomerase A, gene rpiA (STY3219), UniProt P66693, EC 5.3.1.6
  aldehydo-D-ribose 5-phosphate = D-ribulose 5-phosphate [RHEA:14657]
  Function: Catalyzes the reversible conversion of ribose-5-phosphate to ribulose 5-phosphate.
  Evidence for the pathway: by sequence model

Sub-pathway: D-glyceraldehyde 3-phosphate and beta-D-fructose 6-phosphate from D-ribose 5-phosphate and D-xylulose 5-phosphate (non-oxidative stage)
Step 2 of 3: Transaldolase A, gene talA (STY2710), UniProt Q8Z4T0, EC 2.2.1.2
  D-sedoheptulose 7-phosphate + D-glyceraldehyde 3-phosphate = D-erythrose 4-phosphate + beta-D-fructose 6-phosphate [RHEA:17053]
  Location: Cytoplasm
  Evidence for the pathway: by sequence model
Step 2 of 3: Transaldolase B, gene talB (STY0007), UniProt P66956, EC 2.2.1.2
  D-sedoheptulose 7-phosphate + D-glyceraldehyde 3-phosphate = D-erythrose 4-phosphate + beta-D-fructose 6-phosphate [RHEA:17053]
  Location: Cytoplasm
  Function: Transaldolase involved in the non-oxidative phase in the pentose phosphate pathway. Catalyzes the reversible conversion of sedoheptulose-7-phosphate and D-glyceraldehyde 3-phosphate into erythrose-4-phosphate and beta-D-fructose 6-phosphate. Transaldolase is important for the balance of metabolites in the pentose-phosphate pathway.
  Evidence for the pathway: by sequence model

Sub-pathway: D-ribulose 5-phosphate from D-glucose 6-phosphate (oxidative stage)
Step 2 of 3: 6-phosphogluconolactonase, gene pgl (STY0818), UniProt Q8Z8A2, EC 3.1.1.31
  6-phospho-D-glucono-1,5-lactone + H2O = 6-phospho-D-gluconate + H(+) [RHEA:12556]
  Evidence for the pathway: by sequence model
